Candidate Homo sapiens genes, from OCR of the figure and alias matching: STAT2, STAT1, IFNA1

Caption: Network analysis was done to determine the extent of interferon pathway activation in lupus nephritis kidneys at flare and after treatment. In flares that ended in complete response, the interferon-α, β and γ pathways were predicted to be upregulated (A). After treatment, only the interferon-β pathway remained upregulated (B). In flares that ended in non-response, the interferon-α and β pathways were predicted to be upregulated (C). After treatment, the interferon-α, β and γ pathways were all predicted to be upregulated (D).
Paper: Molecular Imaging of the Kidney in Lupus Nephritis to Characterize Response to Treatment. Samir V Parikh, et al. Transl Res. ;182:1-13. PMC5362303, Figure 2
Pathway figure: Molecular Imaging of the Kidney in Lupus Nephritis to Characterize Response to Treatment
